A glycan

[Properties]
- Mass: 1463.4
- Composition: (Gal)3 (GalNAc)1 (GlcNAc)3 (LFuc)1

Name of this glycan: (Gal)3 (GalNAc)1 (GlcNAc)3 (LFuc)1
KEGG glycan G05346

[Cross-references]
- CCSD
- GlyTouCan: G35884UD
- JCGGDB: JCGG-STR011599
